Pathway figure: Simplified TGFB pathway
Paper: Microarray analysis of gene expression in West Nile virus–infected human retinal pigment epithelium. Luis Munoz-Erazo, et al. Mol Vis. 2012;18:730-743. PMC3324360, F5
Possible Homo sapiens genes, matched automatically to the figure's text: ID1, BAMBI, TGFBR1, SMAD3, ATF3, DDIT3

Caption: Simplified TGF-β pathway. Several genes in this pathway are included in our analysis (TGFβ 1/2, BAMBI, ATF3, ID1), as well as associated genes that were not analyzed (TGF-β RI/II, SMAD3). TGF-β1 or 2 binds to the TGF-β RI and RII receptor complex, and results in signal transduction. However, if the TGFβ ligand binds to a BAMBI/TGF-β RI complex, this signal is not transduced. TGF-β signaling can lead to the binding of SMAD3 with ATF3. This complex can go on to repress the transcription of ID1. Independently of the TGF-β pathway, DDIT3 protein can inhibit the transcription of ATF3, while ATF3 can also suppress the transcription of DDIT3 (insert).
